EC 2.6.1.67: 2-aminohexanoate transaminase (BRENDA)
Reaction: L-2-aminohexanoate + 2-oxoglutarate = 2-Oxohexanoate + L-glutamate
Class: Transferases > Transferring nitrogenous groups > Transaminases
Synonyms: L-norleucine,leucine:2-oxoglutarate aminotransferase, leucine L-norleucine:2-oxoglutarate aminotransferase, norleucine (leucine) aminotransferase, norleucine transaminase
BRENDA pathways: isoleucine metabolism; leucine metabolism; lysine metabolism
KEGG pathways: Biosynthesis of secondary metabolites; Glucosinolate biosynthesis; Lysine degradation; Valine, leucine and isoleucine biosynthesis; Valine, leucine and isoleucine degradation
MetaCyc pathways: L-isoleucine biosynthesis I (from threonine); L-isoleucine biosynthesis II; L-isoleucine biosynthesis III; L-isoleucine biosynthesis IV; L-isoleucine biosynthesis V; L-isoleucine degradation I; L-isoleucine degradation II; L-isoleucine degradation III (oxidative Stickland reaction); L-leucine biosynthesis; L-leucine degradation I; L-leucine degradation III; L-leucine degradation IV (reductive Stickland reaction); L-leucine degradation V (oxidative Stickland reaction); L-lysine degradation III; anteiso-branched-chain fatty acid biosynthesis; odd iso-branched-chain fatty acid biosynthesis

Der Garabedian, P.A.; Vermeersch, J.J. Lysine degradation in Candida. Characterization and probable role of L-norleucine-leucine, 4-aminobutyrate and delta-aminovalerate:2-oxoglutarate aminotransferases (1989), Biochimie, 71, 497-503.
Organisms: Candida guilliermondii var. membranaefaciens
Natural substrates and products: L-leucine + 2-oxoglutarate -> 4-methyl-2-oxopentanoate + L-glutamate; L-norleucine + 2-oxoglutarate -> 2-oxohexanoate + L-glutamate
Substrates and products: 5-N-methylornithine + 2-oxoglutarate -> 5-(methylamino)-2-oxopentanoic acid + L-glutamate; 6-N-acetyllysine + 2-oxoglutarate -> 6-(acetylamino)-2-oxohexanoic acid + L-glutamate; L-aspartate + 2-oxoglutarate -> oxaloacetate + L-glutamate (4.3% of activity compared to L-norleucine); L-isoleucine + 2-oxoglutarate -> 3-methyl-2-oxopentanoate + L-glutamate; L-norvaline + 2-oxoglutarate -> 2-oxopentanoate + L-glutamate; glycine, L-alanine, L-tyrosine, beta-alanine, epsilon-aminocaproate, delta-aminovalerate, L-arginine, L-lysine or L-ornithine are no substrates
Activators (+): L-lysine (this enzyme is strongly induced in vivo by growing Candida on L-lysine)
Temperature optimum: 35 °C (assay at); 55 °C
Temperature range: 25-55 °C (reaction velocity increases linearly with increasing temperature at pH 7.8, above 55°C activity rapidly decreases, 2-oxoglutarate and to a lesser extent pyridoxal 5'-phosphate are effective protecting agents toward heating)
Thermal stability: 55 °C (5 min, about 20% activity remaining activity, with addition of pyridoxal 5'-phosphate 80% remaining activity, with addition of 2-oxoglutarate 100% remaining activity)
Storage: -25°C, stable in the presence of 0.01 mM pyridoxal 5'-phosphate and 0.01 mM 2-oxoglutarate
Purification: ammonium sulfate partial purification and several chromatographic steps, all steps at 4°C

Der Garabedian, P.A.; Vermeersch, J.J. Candida L-norleucine,leucine:2-oxoglutarate aminotransferase. Purification and properties (1987), Eur. J. Biochem., 167, 141-147.
Organisms: Candida guilliermondii var. membranaefaciens
Natural substrates and products: L-leucine + 2-oxoglutarate -> 4-methyl-2-oxopentanoate + L-glutamate (54.2% of activity compared to L-norleucine); L-norleucine + 2-oxoglutarate -> 2-oxohexanoate + L-glutamate (best amino donor, classical ping pong bi-bi mechanism)
Substrates and products: 5-N-methylornithine + 2-oxoglutarate -> 5-(methylamino)-2-oxopentanoic acid + L-glutamate (10% of activity compared to L-norleucine); 6-N-acetyllysine + 2-oxoglutarate -> 6-(acetylamino)-2-oxohexanoic acid + L-glutamate (31.9% of activity compared to L-norleucine); L-aspartate + 2-oxoglutarate -> oxaloacetate + L-glutamate (4.3% of activity compared to L-norleucine); L-isoleucine + 2-oxoglutarate -> 3-methyl-2-oxopentanoate + L-glutamate (7.7% of activity compared to L-norleucine); L-norvaline + 2-oxoglutarate -> 2-oxopentanoate + L-glutamate (10% of activity compared to L-norleucine); glycine, L-alanine, L-tyrosine, beta-alanine, epsilon-aminocaproate, delta-aminovalerate, L-arginine, L-lysine or L-ornithine are no substrates
Cofactors: pyridoxal 5'-phosphate (absolute requirement, probably 1 mol pyridoxal 5'-phosphate binds to each subunit, apoenzyme is inactive and regains more than 92% of original enzymatic activity after addition of pyridoxal 5'-phosphate)
Inhibitors (-): L-leucine (in presence of L-norleucine: ping-pong bi-bi inhibition with alternative substrates); L-norvaline (non-competitive inhibitor); L-valine (competitive inhibitor); 6-aminohexanoic acid, L-isoleucine, L-ornithine, L-lysine are not inhibitors
KM: 1.8 mM for L-norleucine (pH 7.8, 35°C, in the presence of 2-oxoglutarate); 2 mM for 2-oxoglutarate (pH 7.8, 35°C, in the presence of L-norleucine or L-leucine); 6.6 mM for L-leucine (in the presence of 2-oxoglutarate)
Specific activity: 26 µmol/min/mg (pH 7.8, 35°C)
Subunits: dimer (2 * 51000, SDS-PAGE)
Molecular weight: 51000 Da (2 * 51000, SDS-PAGE); 100000 Da (gel filtration)
pH optimum: 7.8 (assay at)
Temperature optimum: 35 °C (assay at); 55 °C
Temperature range: 25-55 °C (reaction velocity increases linearly with increasing temperature at pH 7.8, above 55°C activity rapidly decreases, 2-oxoglutarate and to a lesser extent pyridoxal 5'-phosphate are effective protecting agents toward heating)
Thermal stability: 60 °C (3 min, about 17% remaining activity, with addition of pyridoxal 5'-phosphate 70% remaining activity, with addition of 2-oxoglutarate 95% remaining activity)
Storage: -25°C, stable in the presence of 0.01 mM pyridoxal 5'-phosphate and 0.01 mM 2-oxoglutarate
Purification: ammonium sulfate partial purification and several chromatographic steps, all steps at 4°C